MNXR135876: Lysophospholipase L2 (acyltransferase, 2-acyl-glycerophosphoglycerol, n-C16:0)

Reaction: sn-glycero-3-phospho-(1'-rac-glycerol) + acyl phosphatidylglycerol hexadecanoyl = 2-Acyl-sn-glycero-3-phosphoglycerol hexadecanoyl + Phosphatidylglycerol dihexadecanoyl
Not balanced or not checked.
Compounds:
- sn-glycero-3-phospho-(1'-rac-glycerol) (MNXM1106891; chebi:84515), C6H14O8P, charge -1, SMILES O=P([O-])(OCC(O)CO)OC[C@H](O)CO
- acyl phosphatidylglycerol hexadecanoyl (MNXM148031; seedM:cpd15405)
- 2-Acyl-sn-glycero-3-phosphoglycerol hexadecanoyl (MNXM146342; seedM:cpd15346)
- Phosphatidylglycerol dihexadecanoyl (MNXM734043; seedM:cpd15538)

The same reaction in each source database:
- ModelSEED rxn08834 (Lysophospholipase L2 (acyltransferase, 2-acyl-glycerophosphoglycerol, n-C16:0); LPLIPAL2ATG160): 2-Acyl-sn-glycero-3-phosphoglycerol hexadecanoyl + Phosphatidylglycerol dihexadecanoyl = Glycerophosphoglycerol + acyl phosphatidylglycerol hexadecanoyl
